4 reactions in ModelSEED biochemistry, ordered through shared intermediates.

1. UDP-N-acetyl-D-glucosamine:undecaprenyl-phosphate N-acetyl-D-glucosamine phosphotransferase (rxn08040): UDP-N-acetylglucosamine + Undecaprenylphosphate <=> UMP + Undecaprenyl diphospho N-acetyl-glucosamine. EC 2.7.8.33
2. N-acetyl-alpha-D-glucosaminyl-diphospho-ditrans,octacis-undecaprenol 4-epimerase (rxn40323): Undecaprenyl diphospho N-acetyl-glucosamine <=> N-Acetyl-alpha-D-galactosaminyl-diphospho-ditrans,octacis-undecaprenol. EC 5.1.3.26; dG'0 0.0 +/- 0.0 kcal/mol (eQuilibrator)
3. unnamed reaction (rxn41504): UDP-D-galactopyranose + N-Acetyl-alpha-D-galactosaminyl-diphospho-ditrans,octacis-undecaprenol <=> UDP + H+ + beta-D-Gal-(1->3)-alpha-D-GalNAc-diphospho-ditrans,octacis-undecaprenol. EC 2.4.1.M15; dG'0 -1.5 +/- 0.5 kcal/mol (eQuilibrator)
4. WecA (rxn19774): UDP-N-acetylglucosamine + di-trans,poly-cis-Undecaprenyl phosphate <=> UMP + Undecaprenyl diphospho N-acetyl-glucosamine. EC 2.7.8.33

Name of this MetaCyc pathway: β-D-galactosaminyl-(1→3)-N-acetyl-α-D-galactosamine biosynthesis
Classes: O-Antigen Biosynthesis; Lipopolysaccharide Biosynthesis; Cell Structure Biosynthesis; Glycan Pathways